Poly A-U
Mus musculus, Comparative Toxicogenomics Database, MeSH D011063

Poly A-U results in increased expression of mRNA:
- Il13, Il2, Il5, Il6, Tnf (PMID 9328138)
